Pathway figure: Glycolysis in the progression of pancreatic cancer
Paper: Glycolysis in the progression of pancreatic cancer. Xinyao Chang, et al. Am J Cancer Res. 2022;12(2):861-872. PMC8900001, F1
Possible Homo sapiens genes, matched automatically to the figure's text: GEM, KRAS, UHRF2, PRMT5, UQCRC2

Caption: Four signaling pathways mediating glycolysis in pancreatic cancer. Green line: PRMT5 can epigenetically inhibit FBW7 expression and stabilize cMyc, and subsequently increase the proliferation and glycolysis of pancreatic cancer cells. Red line: Up-regulated UHRF2 silences SIRT4 expression, and SIRT4 negatively regulates aerobic glycolysis and suppresses HIF1α. MiRNA-3662 inhibits aerobic glycolysis through HIF-1α, and the codelivery of miR-3662 and gemcitabine can be used as a promising therapeutic option. Orange line: JWA gene expression levels significantly enhance mitochondrial aerobic respiration, along with inhibition of glycolysis. The role of JWA was achieved through the AMPK/FOXO3a/FAK signaling pathway, an inhibition on both glycolysis and cancer migration. Blue line: KRAS can activate the protein kinase ERK signaling pathway, and in turn mediate intranuclear expression and promote glycolysis. Small-molecule KRAS inhibitors can act on KRAS.
